Pirbuterol Drug Metabolism Action Pathway (PW145361)

Organism: Homo sapiens
Category: Drug Action

Compounds and other labels in the diagram
Pirbuterol